A KEGG ortholog group

Modules
  Multidrug resistance, efflux pump QacA (M00714)

Functional classification
  KEGG Orthology (KO) > Brite Hierarchies > Protein families: genetic information processing > Transcription factors
  KEGG Orthology (KO) > Brite Hierarchies > Protein families: signaling and cellular processes > Antimicrobial resistance genes
  Transcription factors > Prokaryotic type > Helix-turn-helix > TetR/AcrR family
  Antimicrobial resistance genes > Gene sets > Multipdrug resistance modules > Multidrug resistance, efflux pump QacA

Name of this ortholog: TetR/AcrR family transcriptional regulator, repressor for qacA
KEGG ortholog K18938
Symbol: qacR

Cross-references
  COG: COG1309

References
  Grkovic S et al. QacR is a repressor protein that regulates expression of the Staphylococcus aureus multidrug efflux pump QacA. J Biol Chem 273:18665-73 (1998) PMID:9660841
  Costa SS et al. Multidrug Efflux Pumps in Staphylococcus aureus: an Update. Open Microbiol J 7:59-71 (2013) doi:10.2174/1874285801307010059
